Pathway figure: Network for abnormal sub-pathway
Paper: Abnormal sub-pathways competitively regulated by lncRNAs contribute to postmenopausal osteoporosis. Bing-Gang Guan, et al. Exp Ther Med. 2019 Apr;17(4):2894-2900. PMC6434238, F2
Automatic matches of the figure's words to Homo sapiens gene names (unchecked): SOS1, KRAS, MAP3K14, CCND2, UBXN8, CDKN1B, LINC00312, RBL2, FOXO3, CCND1, PVT1, AKT3, GSK3B, PPP2R5C, DLEU2, PTEN, GYS2, CROCCP2, TTTY15, PPP3R1, PPP1R12A, PPP3CA, PPP1R1A, CALML6, CAMK2A, PPP1CC, GRIN2A, JRK, YLPM1, RPS6KA1, FGFR2, FGF2, SEMA3B, GRB2, JUP, RARA, IGF1R, PIK3R5, CDK2, RB1, E2F1, PIK3R2, SLC38A3, SMAD4

Caption: Network for abnormal sub-pathway. (A) PI3K-Akt signaling pathway, (B) long-term potentiation and (C) pathways in cancer. Circle and square nodes represented mRNAs and lncRNAs, respectively. The edges stand for the interactions of two nodes. lncRNA, long non-coding RNA; mRNA, messenger RNA.
